MNXR163712: 4-amino-4-deoxy-alpha-L-arabinopyranosyl ditrans,octacis-undecaprenyl phosphate:lipid IVB 4-amino-4-deoxy-L-arabinopyranosyltransferase

Reaction: Undecaprenyl phosphate alpha-L-Ara4N (MNXM1365324) + 2 H(+) (MNXM1) + lipid IVB (E. coli) (MNXM60208) = di-trans,poly-cis-Undecaprenyl phosphate (MNXM1372531) + lipid IIB (MNXM728872)
Mass and charge balanced.
Compounds:
- Undecaprenyl phosphate alpha-L-Ara4N (MNXM1365324; keggC:C16157), C60H100NO7P, charge 0, SMILES CC(C)=CCC/C(C)=C/CC/C(C)=C/CC/C(C)=C\CC/C(C)=C\CC/C(C)=C\CC/C(C)=C\CC/C(C)=C\CC/C(C)=C\CC/C(C)=C\CC/C(C)=C\COP(=O)(O)O[C@@H]1OC[C@H](N)[C@H](O)[C@H]1O
- H(+) (MNXM1; mnx:PROTON), H, charge 1, SMILES [H+]
- lipid IVB (E. coli) (MNXM60208; chebi:87049), C84H156N2O24P2, charge -4, SMILES CCCCCCCCCCCCCCCC(=O)O[C@H](CCCCCCCCCCC)CC(=O)N[C@H]1[C@@H](OP(=O)([O-])[O-])O[C@H](CO[C@@H]2O[C@H](CO)[C@@H](OP(=O)([O-])[O-])[C@H](OC(=O)C[C@H](O)CCCCCCCCCCC)[C@H]2NC(=O)C[C@H](O)CCCCCCCCCCC)[C@@H](O)[C@@H]1OC(=O)C[C@H](O)CCCCCCCCCCC
- di-trans,poly-cis-Undecaprenyl phosphate (MNXM1372531; keggC:C17556), C55H91O4P, charge 0, SMILES CC(C)=CCC/C(C)=C/CC/C(C)=C/CC/C(C)=C\CC/C(C)=C\CC/C(C)=C\CC/C(C)=C\CC/C(C)=C\CC/C(C)=C\CC/C(C)=C\CC/C(C)=C\COP(=O)(O)O
- lipid IIB (MNXM728872; chebi:87058), C89H167N3O27P2, charge -2, SMILES CCCCCCCCCCCCCCCC(=O)O[C@H](CCCCCCCCCCC)CC(=O)N[C@H]1[C@@H](OP(=O)([O-])O[C@H]2OC[C@H]([NH3+])[C@H](O)[C@H]2O)O[C@H](CO[C@@H]2O[C@H](CO)[C@@H](OP(=O)([O-])[O-])[C@H](OC(=O)C[C@H](O)CCCCCCCCCCC)[C@H]2NC(=O)C[C@H](O)CCCCCCCCCCC)[C@@H](O)[C@@H]1OC(=O)C[C@H](O)CCCCCCCCCCC
EC numbers: 2.4.2.43 (lipid IVA 4-amino-4-deoxy-L-arabinosyltransferase)

The same reaction in each source database:
- KEGG R12207 (4-amino-4-deoxy-alpha-L-arabinopyranosyl ditrans,octacis-undecaprenyl phosphate:lipid IVB 4-amino-4-deoxy-L-arabinopyranosyltransferase): Undecaprenyl phosphate alpha-L-Ara4N + Lipid IVB <=> Lipid IIB + di-trans,poly-cis-Undecaprenyl phosphate
